AQP5: innate immunity interactions
Curated in InnateDB. Organism: Homo sapiens.

AQP5 interacts with HNRNPK (physical association). two hybrid, PMID 25416956
AQP5 interacts with KRT31 (physical association). two hybrid, PMID 25416956
AQP5 interacts with KRT40 (physical association). two hybrid, PMID 25416956